3-methyladenine (part 1 of 2)
Mus musculus, Comparative Toxicogenomics Database, MeSH C025946

3-methyladenine results in increased expression of mRNA:
- Bcl2l1, Casp3, Cdx2, Nanog, Sox2 (PMID 21681844)
- Il1b, Il6, Tnf (PMID 31513885)

3-methyladenine results in decreased expression of mRNA:
- Atg4a, Atg4b, Gabarap, Map1lc3b (PMID 21681844)

3-methyladenine results in increased expression of protein:
- FTL (PMID 39954839)
- Gpt (PMID 31513885)
- Pou5f1 (PMID 21681844)
- Sqstm1 (PMID 33462182)

3-methyladenine results in decreased cleavage of protein:
- Map1lc3b (PMID 26804720)

3-methyladenine results in decreased expression of protein modified form:
- Map1lc3b (PMID 32512069)

Interactions in context:
- 3-methyladenine inhibits the reaction [isobavachin results in decreased phosphorylation of AKT1 protein] (PMID 39154867)
- 3-methyladenine affects the reaction [Dibutyl Phthalate results in increased expression of ATG5 protein] (PMID 37277016)
- 3-methyladenine affects the reaction [T-2 Toxin affects the expression of ATG5 protein] (PMID 36402210)
- 3-methyladenine inhibits the reaction [Arsenic Trioxide results in increased expression of ATG5 mRNA] (PMID 33462182)
- 3-methyladenine inhibits the reaction [Arsenic Trioxide results in increased expression of ATG7 mRNA] (PMID 33462182)
- [3-methyladenine co-treated with Taurine] inhibits the reaction [1-nitropyrene results in decreased expression of ATP5PD mRNA] (PMID 29078374)
- 3-methyladenine affects the reaction [jujuboside A inhibits the reaction [lipopolysaccharide, E coli O55-B5 results in increased expression of BAX protein]] (PMID 36502962)
- 3-methyladenine inhibits the reaction [dibromoacetonitrile results in increased expression of BAX protein] (PMID 38065397)
- 3-methyladenine inhibits the reaction [nuciferine results in decreased expression of BAX protein] (PMID 37126988)
- 3-methyladenine inhibits the reaction [Alpha-Amanitin results in decreased expression of BCL2 protein] (PMID 35175747)
- 3-methyladenine inhibits the reaction [dibromoacetonitrile results in decreased expression of BCL2 protein] (PMID 38065397)
- 3-methyladenine inhibits the reaction [jujuboside A inhibits the reaction [lipopolysaccharide, E coli O55-B5 results in decreased expression of BCL2 protein]] (PMID 36502962)
- 3-methyladenine inhibits the reaction [nuciferine results in increased expression of BCL2 protein] (PMID 37126988)
- 3-methyladenine inhibits the reaction [Fluorouracil results in increased expression of BCL2L1 protein] (PMID 19116755)
- 3-methyladenine affects the reaction [Dibutyl Phthalate results in increased expression of BECN1 protein] (PMID 37277016)
- 3-methyladenine affects the reaction [T-2 Toxin affects the expression of BECN1 protein] (PMID 36402210)
- 3-methyladenine inhibits the reaction [anemoside B4 inhibits the reaction [Lipopolysaccharides results in decreased expression of BECN1 protein]] (PMID 34051206)
- 3-methyladenine inhibits the reaction [Arsenic Trioxide results in increased expression of BECN1 mRNA] (PMID 33462182)
- 3-methyladenine inhibits the reaction [Busulfan results in increased expression of BECN1 protein] (PMID 38220133)
- 3-methyladenine inhibits the reaction [Caffeine results in increased expression of BECN1 protein] (PMID 30555576)
- 3-methyladenine inhibits the reaction [dibromoacetonitrile results in increased expression of BECN1 protein] (PMID 38065397)
- 3-methyladenine inhibits the reaction [jujuboside A promotes the reaction [lipopolysaccharide, E coli O55-B5 results in increased expression of BECN1 protein]] (PMID 36502962)
- 3-methyladenine inhibits the reaction [nuciferine results in increased expression of BECN1 protein] (PMID 37126988)
- 3-methyladenine inhibits the reaction [Benzo(a)pyrene results in decreased expression of BMP2 mRNA] (PMID 39454710)
- 3-methyladenine inhibits the reaction [Benzo(a)pyrene results in decreased expression of BMP2 protein] (PMID 39454710)
- 3-methyladenine affects the reaction [[HU 308 co-treated with Dextran Sulfate] affects the cleavage of CASP1 protein] (PMID 27611972)
- 3-methyladenine inhibits the reaction [Alpha-Amanitin results in increased cleavage of CASP3 protein] (PMID 35175747)
- 3-methyladenine inhibits the reaction [jujuboside A inhibits the reaction [lipopolysaccharide, E coli O55-B5 results in increased cleavage of CASP3 protein]] (PMID 36502962)
- 3-methyladenine inhibits the reaction [procyanidin B2 inhibits the reaction [Hydrogen Peroxide results in increased expression of CASP3 mRNA]] (PMID 27057282)
- 3-methyladenine promotes the reaction [Fluorouracil results in increased cleavage of and results in increased activity of CASP3 protein] (PMID 19116755)
- 3-methyladenine inhibits the reaction [anemoside B4 inhibits the reaction [Lipopolysaccharides results in decreased activity of CAT protein]] (PMID 34051206)
- 3-methyladenine inhibits the reaction [nuciferine results in increased expression of CDH5 protein] (PMID 37126988)
- 3-methyladenine inhibits the reaction [Caffeine inhibits the reaction [2,2'-azobis(2-amidinopropane) results in increased expression of CDKN1A protein]] (PMID 30555576)
- 3-methyladenine promotes the reaction [T-2 Toxin results in decreased expression of COL1A2 protein] (PMID 36402210)
- 3-methyladenine promotes the reaction [T-2 Toxin results in decreased expression of CTNNB1 protein] (PMID 36402210)
- 3-methyladenine inhibits the reaction [nuciferine results in increased expression of CTSB protein] (PMID 37126988)
- 3-methyladenine inhibits the reaction [nuciferine results in increased expression of CTSD protein] (PMID 37126988)
- 3-methyladenine inhibits the reaction [Particulate Matter results in increased expression of CXCL1 mRNA] (PMID 28867211)
- 3-methyladenine inhibits the reaction [Particulate Matter results in increased expression of CXCL1 protein] (PMID 28867211)
- 3-methyladenine inhibits the reaction [Particulate Matter results in increased expression of CXCL2 mRNA] (PMID 28867211)
- 3-methyladenine inhibits the reaction [Particulate Matter results in increased expression of CXCL2 protein] (PMID 28867211)
- 3-methyladenine inhibits the reaction [jujuboside A inhibits the reaction [lipopolysaccharide, E coli O55-B5 results in increased expression of CYBB protein]] (PMID 36502962)
- 3-methyladenine inhibits the reaction [nuciferine results in increased expression of FLT1 protein] (PMID 37126988)
- 3-methyladenine inhibits the reaction [[Antimony Potassium Tartrate results in increased abundance of Antimony] which results in decreased expression of FTH1 protein] (PMID 39954839)
- 3-methyladenine inhibits the reaction [Busulfan results in decreased expression of FTH1 protein] (PMID 38220133)
- 3-methyladenine inhibits the reaction [[Antimony Potassium Tartrate results in increased abundance of Antimony] which results in decreased expression of FTL protein] (PMID 39954839)
- 3-methyladenine inhibits the reaction [Ethanol results in increased secretion of GOT1 protein] (PMID 37898230)
- 3-methyladenine inhibits the reaction [Ethanol results in increased secretion of GPT protein] (PMID 37898230)
- TRP53BP2 protein affects the reaction [3-methyladenine results in increased expression of GPT protein] (PMID 31513885)
- 3-methyladenine inhibits the reaction [Busulfan results in decreased expression of GPX4 protein] (PMID 38220133)
- 3-methyladenine promotes the reaction [T-2 Toxin results in increased expression of GSK3B protein] (PMID 36402210)
- 3-methyladenine inhibits the reaction [Dibutyl Phthalate results in decreased expression of HES1 mRNA] (PMID 37277016)
- 3-methyladenine inhibits the reaction [Dibutyl Phthalate results in decreased expression of HES1 protein] (PMID 37277016)
- 3-methyladenine inhibits the reaction [Dibutyl Phthalate results in decreased expression of HEY2 mRNA] (PMID 37277016)
- 3-methyladenine inhibits the reaction [Dibutyl Phthalate results in decreased expression of HEY2 protein] (PMID 37277016)
- 3-methyladenine inhibits the reaction [nuciferine results in increased expression of HMOX1 protein] (PMID 37126988)
- 3-methyladenine inhibits the reaction [Benzo(a)pyrene results in decreased expression of HOXA10 mRNA] (PMID 39454710)
- 3-methyladenine inhibits the reaction [Benzo(a)pyrene results in decreased expression of HOXA10 protein] (PMID 39454710)
- 3-methyladenine affects the reaction [[HU 308 co-treated with Dextran Sulfate] affects the expression of IL1B protein] (PMID 27611972)
- 3-methyladenine inhibits the reaction [anemoside B4 inhibits the reaction [Lipopolysaccharides results in increased expression of IL1B protein]] (PMID 34051206)
- 3-methyladenine inhibits the reaction [jujuboside A inhibits the reaction [lipopolysaccharide, E coli O55-B5 results in increased expression of and results in increased cleavage of IL1B protein]] (PMID 36502962)
- TRP53BP2 protein affects the reaction [3-methyladenine results in increased expression of IL1B mRNA] (PMID 31513885)
- 3-methyladenine inhibits the reaction [1-nitropyrene results in increased secretion of IL6 protein] (PMID 29078374)
- 3-methyladenine inhibits the reaction [anemoside B4 inhibits the reaction [Lipopolysaccharides results in increased expression of IL6 protein]] (PMID 34051206)
- 3-methyladenine inhibits the reaction [nuciferine results in decreased expression of IL6 protein] (PMID 37126988)
- [Taurine co-treated with 3-methyladenine] inhibits the reaction [1-nitropyrene results in increased secretion of IL6 protein] (PMID 29078374)
- TRP53BP2 protein affects the reaction [3-methyladenine results in increased expression of IL6 mRNA] (PMID 31513885)
- 3-methyladenine inhibits the reaction [Dibutyl Phthalate results in decreased expression of JAG1 mRNA] (PMID 37277016)
- 3-methyladenine inhibits the reaction [Dibutyl Phthalate results in decreased expression of JAG2 mRNA] (PMID 37277016)
- 3-methyladenine inhibits the reaction [Arsenic Trioxide results in increased expression of LAMP1 mRNA] (PMID 33462182)
- 3-methyladenine inhibits the reaction [Arsenic Trioxide results in increased expression of LAMP1 protein] (PMID 33462182)
- 3-methyladenine inhibits the reaction [nuciferine results in increased expression of LAMP2 protein] (PMID 37126988)
- 3-methyladenine inhibits the reaction [Ethanol results in increased secretion of LDHA protein] (PMID 37898230)
- 3-methyladenine inhibits the reaction [isobavachin results in increased lipidation of and results in increased localization of MAP1LC3A protein] (PMID 39154867)
- 3-methyladenine inhibits the reaction [sodium arsenite results in increased expression of MAP1LC3A protein modified form] (PMID 20008137)
- 3-methyladenine affects the reaction [T-2 Toxin affects the expression of MAP1LC3B protein] (PMID 36402210)
- 3-methyladenine inhibits the reaction [Busulfan results in increased expression of MAP1LC3B protein] (PMID 38220133)
- 3-methyladenine inhibits the reaction [Cadmium Chloride results in increased expression of MAP1LC3B protein alternative form] (PMID 21325019)
- 3-methyladenine inhibits the reaction [Caffeine results in increased cleavage of MAP1LC3B protein] (PMID 30555576)
- 3-methyladenine inhibits the reaction [dibromoacetonitrile results in increased expression of and results in increased localization of MAP1LC3B protein] (PMID 38065397)
- 3-methyladenine inhibits the reaction [Dibutyl Phthalate results in increased cleavage of MAP1LC3B protein] (PMID 26804720)
- 3-methyladenine inhibits the reaction [Ethanol results in increased lipidation of MAP1LC3B protein] (PMID 36708882)
- 3-methyladenine inhibits the reaction [isobavachin results in increased lipidation of and results in increased localization of MAP1LC3B protein] (PMID 39154867)
- 3-methyladenine inhibits the reaction [jujuboside A promotes the reaction [lipopolysaccharide, E coli O55-B5 results in increased lipidation of MAP1LC3B protein]] (PMID 36502962)
- 3-methyladenine inhibits the reaction [nuciferine results in increased expression of MAP1LC3B protein] (PMID 37126988)
- cupric chloride inhibits the reaction [3-methyladenine results in decreased expression of MAP1LC3B protein modified form] (PMID 32512069)
- 3-methyladenine inhibits the reaction [Ethanol results in increased expression of and results in increased phosphorylation of MLKL protein] (PMID 37898230)
- 3-methyladenine inhibits the reaction [Arsenic Trioxide results in decreased phosphorylation of MTOR protein] (PMID 33462182)
- 3-methyladenine inhibits the reaction [isobavachin results in decreased phosphorylation of MTOR protein] (PMID 39154867)
- 3-methyladenine inhibits the reaction [Busulfan results in increased expression of NCOA4 protein] (PMID 38220133)
- [3-methyladenine co-treated with Taurine] inhibits the reaction [1-nitropyrene results in decreased expression of NDUFA1 mRNA] (PMID 29078374)
- [3-methyladenine co-treated with Taurine] inhibits the reaction [1-nitropyrene results in decreased expression of NDUFA2 mRNA] (PMID 29078374)
- [3-methyladenine co-treated with Taurine] inhibits the reaction [1-nitropyrene results in decreased expression of NDUFC2 mRNA] (PMID 29078374)
- [3-methyladenine co-treated with Taurine] inhibits the reaction [1-nitropyrene results in decreased expression of NDUFS4 mRNA] (PMID 29078374)
- 3-methyladenine inhibits the reaction [jujuboside A inhibits the reaction [lipopolysaccharide, E coli O55-B5 results in increased expression of NLRP3 protein]] (PMID 36502962)
- 3-methyladenine inhibits the reaction [jujuboside A inhibits the reaction [lipopolysaccharide, E coli O55-B5 results in increased expression of NOS2 protein]] (PMID 36502962)
- 3-methyladenine inhibits the reaction [nuciferine results in increased expression of NOS3 protein] (PMID 37126988)
- 3-methyladenine inhibits the reaction [Dibutyl Phthalate results in decreased expression of NOTCH2 protein alternative form] (PMID 37277016)
- 3-methyladenine promotes the reaction [Fluorouracil results in increased cleavage of and results in increased activity of PARP1 protein] (PMID 19116755)
- 3-methyladenine inhibits the reaction [Benzo(a)pyrene results in decreased expression of PRL mRNA] (PMID 39454710)
- 3-methyladenine inhibits the reaction [Benzo(a)pyrene results in decreased expression of PRL8A2 mRNA] (PMID 39454710)
- 3-methyladenine inhibits the reaction [[Antimony Potassium Tartrate results in increased abundance of Antimony] which results in decreased expression of RBFOX3 protein] (PMID 39954839)
- 3-methyladenine inhibits the reaction [Ethanol results in increased expression of RIPK1 protein] (PMID 37898230)
- 3-methyladenine inhibits the reaction [Ethanol results in increased expression of RIPK3 protein] (PMID 37898230)
- 3-methyladenine promotes the reaction [T-2 Toxin results in decreased expression of RUNX2 protein] (PMID 36402210)
- 3-methyladenine inhibits the reaction [Busulfan results in decreased expression of SLC7A11 protein] (PMID 38220133)
- 3-methyladenine inhibits the reaction [nuciferine results in increased expression of SOD1 protein] (PMID 37126988)
- 3-methyladenine promotes the reaction [T-2 Toxin results in decreased expression of SP7 protein] (PMID 36402210)
- 3-methyladenine inhibits the reaction [anemoside B4 inhibits the reaction [Lipopolysaccharides results in increased expression of SQSTM1 protein]] (PMID 34051206)
- 3-methyladenine inhibits the reaction [Arsenic Trioxide results in decreased expression of SQSTM1 protein] (PMID 33462182)
- 3-methyladenine inhibits the reaction [Benzo(a)pyrene results in decreased expression of SQSTM1 protein] (PMID 39454710)
- 3-methyladenine inhibits the reaction [Busulfan results in decreased expression of SQSTM1 protein] (PMID 38220133)
- 3-methyladenine inhibits the reaction [Ethanol results in decreased expression of SQSTM1 protein] (PMID 36708882)
- 3-methyladenine inhibits the reaction [isobavachin results in decreased expression of SQSTM1 protein] (PMID 39154867)
- 3-methyladenine inhibits the reaction [jujuboside A promotes the reaction [lipopolysaccharide, E coli O55-B5 results in decreased expression of SQSTM1 protein]] (PMID 36502962)
- 3-methyladenine inhibits the reaction [nuciferine results in decreased expression of SQSTM1 protein] (PMID 37126988)
- 3-methyladenine inhibits the reaction [nuciferine affects the localization of TFEB protein] (PMID 37126988)
- 3-methyladenine inhibits the reaction [anemoside B4 inhibits the reaction [Lipopolysaccharides results in increased expression of TNF protein]] (PMID 34051206)
- 3-methyladenine inhibits the reaction [nuciferine results in decreased expression of TNF protein] (PMID 37126988)
- 3-methyladenine inhibits the reaction [Caffeine inhibits the reaction [2,2'-azobis(2-amidinopropane) results in increased phosphorylation of TRP53 protein]] (PMID 30555576)
- 3-methyladenine inhibits the reaction [isobavachin results in increased phosphorylation of ULK1 protein] (PMID 39154867)
- 3-methyladenine inhibits the reaction [nuciferine results in increased expression of VEGFA protein] (PMID 37126988)
- 3-methyladenine promotes the reaction [T-2 Toxin results in decreased expression of WNT3A protein] (PMID 36402210)

Effects on cell and tissue processes:
- [bisphenol F affects adenine metabolic process] which results in increased abundance of 3-methyladenine, in Liver (PMID 38685157)
- 3-methyladenine promotes the reaction [Fluorouracil results in increased apoptotic DNA fragmentation], in Colon, Cell Line, Tumor (PMID 19116755)
- 3-methyladenine affects the reaction [GSK3B protein affects the reaction [Cisplatin results in increased apoptotic process]], in Cochlea, Cell Line, Transformed (PMID 31220555)
